# DDR1 (discoidin domain receptor tyrosine kinase 1)

Organism: Homo sapiens
Source: iPTMnet

Substrates (phosphorylation sites) (1):
- DDR1 (discoidin domain receptor tyrosine kinase 1): Y513 (HPRD); Y513 (SIGNOR); Y484 (UniProt); Y513 (UniProt); Y520 (UniProt); Y740 (UniProt); Y792 (UniProt); Y796 (UniProt); Y797 (UniProt); PMID 9659899, 24509848, 16337946
